Kinetic measurements of one enzymatic reaction
Salinispora tropica: adenosyl-chloride synthase (EC 2.5.1.94), salL (A4X3Q0). Source: Discovery and characterization of a marine bacterial SAM-dependent chlorinase (PMID 18059261).
  forward direction

Reaction: Br- + S-Adenosyl-L-methionine <-> L-Methionine + 5'-Bromo-5'-deoxyadenosine (SABIO-RK)